Automatic matches of the figure's words to Homo sapiens gene names (unchecked): IL1B, HMGB1, NLRP3, TLR4

Caption: Schematic model of the critical role of miR-574-5p in ARDS pathogenesis. miR-574-5p is induced by TLR4 through the NF-κB signaling pathway upon LPS stimulation. It functions as a negative feedback regulator in NF-κB signaling and NLRP3 inflammation activation by targeting HMGB1.
Paper: MicroRNA-574-5p Attenuates Acute Respiratory Distress Syndrome by Targeting HMGB1. Binchan He, et al. Am J Respir Cell Mol Biol. 2021 Feb;64(2):196-207. PMC7874400, F7
Pathway figure: Critical role of miR-574-5p in ARDS pathogenesis
